Nitrate assimilation pathway in photosynthetic eukaryotes (A) and genes for its regulation (B)
Nitrate Assimilation in Chlamydomonas . Emilio Fernandez, et al. Eukaryot Cell. 2008 Apr;7(4):555-559. PMC2292633, F1

Nitrate assimilation pathway in photosynthetic eukaryotes (A) and genes for its regulation (B). (A) Two transport and two reduction steps are required to produce ammonium in the chloroplast, where it is subsequently incorporated. FdxH, reduced ferredoxin. (B) Phenotypes of mutants defective in positive and negative signaling and the possible genes affected (). NI, nitrate insensitive; ON, overexpression in nitrate; AI, ammonium insensitive.
